Regulated entity: TRIM74
Type: protein
Organism: Homo sapiens
Identifier: Q86UV6
Protein name: Tripartite motif-containing protein 74

Curated causal relations that act on it:
- Ub:E2 (complex: E2 conjugating enzyme, Ubiquitin) up-regulates the activity of TRIM74 by ubiquitination.
  Evidence (PMID 34199813; Homo sapiens): The ubiquitination process is mediated sequentially by three classes of enzymes consisting of a Ub-activating enzyme E1, a Ub-conjugating enzyme E2, and a Ub ligase E3. Ub is first activated by E1 in an adenosine 5′-triphosphate (ATP)-dependent manner t